Data on one enzyme class from the literature (BRENDA)
Reaction: CDP-alpha-D-abequose + 2-O-acetyl-alpha-L-Rha-(1->2)-alpha-D-Man-(1->2)-alpha-D-Man-(1->3)-alpha-D-Gal-PP-Und = CDP + alpha-D-Abe-(1->3)-2-O-acetyl-alpha-L-Rha-(1->2)-alpha-D-Man-(1->2)-alpha-D-Man-(1->3)-alpha-D-Gal-PP-Und

Zhao, X.; Dai, Q.; Jia, R.; Zhu, D.; Liu, M.; Wang, M.; Chen, S.; Sun, K.; Yang, Q.; Wu, Y.; Cheng, A. Two novel Salmonella bivalent vaccines confer dual protection against two Salmonella serovars in mice (2017), Front. Cell. Infect. Microbiol., 7, 391 .
Organisms: Salmonella enterica subsp. enterica serovar Newport
Application: medicine (construction of bivalent vaccines for preventing both Salmonella typhimurium and Salmonella newport infections by using the aspartate semialdehyde dehydrogenase-based balanced-lethal vector-host system. The constructed plasmid pCZ11 carrying a subset of the Salmonella newport O-antigen gene cluster including the wzx-wbaR-wbaL-wbaQ-wzy-wbaW-wbaZ genes is introduced into Salmonella typhimurium. Upon deletion of the crp gene for attenuation purposes, BALB/c mice are orally immunized with the strains. Compared with a mock immunization, immunization with the vaccine strains induces significant serum IgG responses against both Salmonella typhimurium and Salmonella newport lipopolysaccharide)

Liu, D.; Lindqvist, L.; Reeves, P. Transferases of O-antigen biosynthesis in Salmonella enterica Dideoxyhexosyltransferases of groups B and C2 and acetyltransferase of group C2 (1995), J. Bacteriol., 177, 4084-4088 .
Organisms: Salmonella enterica
Natural substrates and products: CDP-alpha-D-abequose + 2-O-acetyl-alpha-L-Rha-(1->2)-alpha-D-Man-(1->2)-alpha-D-Man-(1->3)-alpha-D-Gal-PP-undecaprenol -> CDP + alpha-D-abequose-(1->3)-2-O-acetyl-alpha-L-Rha-(1->2)-alpha-D-Man-(1->2)-alpha-D-Man-(1->3)-alpha-D-Gal-PP-undecaprenol; CDP-alpha-D-abequose + alpha-L-Rha-(1->2)-alpha-D-Man-(1->2)-alpha-D-Man-(1->3)-alpha-D-Gal-PP-undecaprenol -> CDP + alpha-D-abequose-(1->3)-alpha-L-Rha-(1->2)-alpha-D-Man-(1->2)-alpha-D-Man-(1->3)-alpha-D-Gal-PP-undecaprenol; abequosyltransferase RfbR of group C2 can transfer abequose onto the intermediates 2-O-acetyl-Rha-Man-Man-Gal-PP-decaprenol and Rha-Man-Man-Gal-PP-decaprenol, but the efficiency of transfer to the second intermediate is much lower
Function: physiological function (RfbR is present in Salmonella strains of group C2 and participates in the biosynthesis of the repeat unit of O antigens)

Enzyme: EC 2.4.1.382: CDP-abequose:alpha-L-Rha2OAc-(1->2)-alpha-D-Man-(1->2)-alpha-D-Man-(1->3)-alpha-D-Gal-PP-Und alpha-1,3-abequosyltransferase.
Class: Transferases > Glycosyltransferases > Hexosyltransferases
Synonyms: abequosyl transferase, rfbR, wbaR
MetaCyc pathways: Salmonella enterica serotype O:8 O antigen biosynthesis
Zhao 2017, Names used: wbaR
Liu 1995, Protein: group C2
Liu 1995, Names used: abequosyl transferase; rfbR